Corynebacterium tuberculostearicum strain DSM 44922 (BioModels MODEL2407310001): Peptidoglycan biosynthesis
Organism: Corynebacterium tuberculostearicum
7 reactions and 6 genes.
The model assigns no subsystems; reactions are grouped by the KEGG pathway of their KEGG reaction, so a group may be only a fragment of its pathway.

- 2 D-Alanine + ATP <=> ADP + D-Alanyl-D-alanine + H+ + Phosphate in the cytosol. D-alanine-D-alanine ligase (reversible) (EC 6.3.2.4), encoded by WP_179386433.1.
- Phosphoenolpyruvate + UDP-N-acetyl-D-glucosamine => Phosphate + UDP-N-acetyl-3-O-(1-carboxyvinyl)-D-glucosamine in the cytosol. UDP-N-acetylglucosamine 1-carboxyvinyltransferase (EC 2.5.1.7), encoded by WP_005325837.1.
- H+ + Nicotinamide adenine dinucleotide phosphate - reduced + UDP-N-acetyl-3-O-(1-carboxyvinyl)-D-glucosamine => Nicotinamide adenine dinucleotide phosphate + UDP-N-acetylmuramate in the cytosol. UDP-N-acetylenolpyruvoylglucosamine reductase (EC 1.3.1.98), encoded by WP_179387321.1.
- L-Alanine + ATP + UDP-N-acetylmuramate => ADP + H+ + Phosphate + UDP-N-acetylmuramoyl-L-alanine in the cytosol. UDP-N-acetylmuramoyl-L-alanine synthetase (EC 6.3.2.8), encoded by WP_179386719.1.
- ATP + D-Glutamate + UDP-N-acetylmuramoyl-L-alanine => ADP + H+ + Phosphate + UDP-N-acetylmuramoyl-L-alanyl-D-glutamate in the cytosol. UDP-N-acetylmuramoyl-L-alanyl-D-glutamate synthetase (EC 6.3.2.9), encoded by WP_179386722.1.
- Undecaprenyl-diphospho-N-acetylmuramoyl-L-alanyl-gamma-D-glutamyl-L-lysyl-D-alanyl-D-alanine + UDP-N-acetyl-D-glucosamine => H+ + Undecaprenyl-diphospho-N-acetylmuramoyl-(N-acetylglucosamine)-L-alanyl-gamma-D-glutamyl-L-lysyl-D-alanyl-D-alanine + UDP in the cytosol. UDP-N-acetylglucosamine-N-acetylmuramyl-(pentapeptide)pyrophosphoryl-undecaprenol N-acetylglucosamine transferase (EC 2.4.1.227), encoded by WP_179386720.1.
- UDP-N-acetyl-D-glucosamine + Undecaprenyl-diphospho-N-acetylmuramoyl-L-alanyl-D-glutamyl-meso-2,6-diaminopimeloyl-D-alanyl-D-alanine => H+ + Undecaprenyl-diphospho-N-acetylmuramoyl-(N-acetylglucosamine)-L-ala-D-glu-meso-2,6-diaminopimeloyl-D-ala-D-ala + UDP in the cytosol. UDP-N-acetylglucosamine-N-acetylmuramyl-(pentapeptide)pyrophosphoryl-undecaprenol N-acetylglucosamine transferase (EC 2.4.1.227), encoded by WP_179386720.1.